Left side:
- a 1-O-(1Z-alkenyl)-2-acyl-sn-glycero-3-phosphoethanolamine [1-(Z)-alk-1-enyl-2-acyl-sn-glycero-3-phosphoethanolamine zwitterion]: CHEBI:77290; formula C8H14NO7PR2, charge 0; SMILES */C=C\OC[C@H](COP(=O)([O-])OCC[NH3+])OC(*)=O
- L-serine [L-serine zwitterion]: CHEBI:33384; formula C3H7NO3, charge 0; SMILES [NH3+][C@@H](CO)C(=O)[O-]
Right side:
- 1-O-(1Z-alkenyl)-2-acyl-sn-glycero-3-phospho-L-serine [1-(1Z-alkenyl)-2-acyl-sn-glycero-3-phospho-L-serine(1−)]: CHEBI:78355; formula C9H13NO9PR2, charge -1; SMILES */C=C\OC[C@H](COP(=O)([O-])OC[C@H]([NH3+])C(=O)[O-])OC(*)=O
- ethanolamine [ethanolaminium(1+)]: CHEBI:57603; formula C2H8NO, charge 1; SMILES [NH3+]CCO
Reaction SMILES (left to right): */C=C\OC[C@H](COP(=O)([O-])OCC[NH3+])OC(*)=O.[NH3+][C@@H](CO)C(=O)[O-]>>*/C=C\OC[C@H](COP(=O)([O-])OC[C@H]([NH3+])C(=O)[O-])OC(*)=O.[NH3+]CCO
Status: approved, chemically balanced.

Enzymes curated in Swiss-Prot (7 proteins, 7 organisms):
- Mus musculus (Mouse): Ptdss2, Phosphatidylserine synthase 2 (Q9Z1X2; physiological direction left-to-right; experimental; PMID:23071296)
- Cricetulus griseus (Chinese hamster) (Cricetulus barabensis griseus): PTDSS2, Phosphatidylserine synthase 2 (O08888; physiological direction left-to-right; by similarity)
- Danio rerio (Zebrafish) (Brachydanio rerio): ptdss2, Phosphatidylserine synthase 2 (E7EY42; physiological direction left-to-right; by similarity)
- Gallus gallus (Chicken): PTDSS1, Phosphatidylserine synthase 2 (E1BYA3; physiological direction left-to-right; by similarity)
- Homo sapiens (Human): PTDSS2, Phosphatidylserine synthase 2 (Q9BVG9; physiological direction left-to-right; by similarity)
- Rattus norvegicus (Rat): Ptdss2, Phosphatidylserine synthase 2 (B2GV22; physiological direction left-to-right; by similarity)
- Xenopus tropicalis (Western clawed frog) (Silurana tropicalis): ptdss2, Phosphatidylserine synthase 2 (Q08D11; physiological direction left-to-right; by similarity)

Literature: PMID:23071296

These participants make up RHEA:41632: a 1-O-(1Z-alkenyl)-2-acyl-sn-glycero-3-phosphoethanolamine + L-serine = 1-O-(1Z-alkenyl)-2-acyl-sn-glycero-3-phospho-L-serine + ethanolamine
General form of 3 reaction(s):
- 1-(1Z-octadecenyl)-2-(4Z,7Z,10Z,13Z,16Z,19Z-docosahexaenoyl)-sn-glycero-3-phosphoethanolamine + L-serine = 1-(1Z-octadecenyl)-2-(4Z,7Z,10Z,13Z,16Z,19Z-docosahexaenoyl)-sn-glycero-3-phospho-L-serine + ethanolamine (RHEA:41496)
- 1-(1Z-octadecenyl)-2-(9Z-octadecenoyl)-sn-glycero-3-phosphoethanolamine + L-serine = 1-(1Z-octadecenyl)-2-(9Z-octadecenoyl)-sn-glycero-3-phospho-L-serine + ethanolamine (RHEA:41600)
- 1-(1Z-octadecenyl)-2-(5Z,8Z,11Z,14Z- eicosatetraenoyl)-sn-glycero-3-phosphoethanolamine + L-serine = 1-(1Z-octadecenyl)-2-(5Z,8Z,11Z,14Z-eicosatetraenoyl)-sn-glycero-3-phospho-L-serine + ethanolamine (RHEA:41604)
